Peptidoglycan biosynthesis in Streptomyces toyocaensis

Class: Cell wall biogenesis

Member: UDP-N-acetylmuramoyl-tripeptide--D-alanyl-D-alanine ligase, gene murF, UniProt O33804, EC 6.3.2.10
  D-alanyl-D-alanine + UDP-N-acetyl-alpha-D-muramoyl-L-alanyl-gamma-D-glutamyl-meso-2,6-diaminopimelate + ATP = UDP-N-acetyl-alpha-D-muramoyl-L-alanyl-gamma-D-glutamyl-meso-2,6-diaminopimeloyl-D-alanyl-D-alanine + ADP + phosphate + H(+) [RHEA:28374]
  Location: Cytoplasm
  Function: Involved in cell wall formation. Catalyzes the final step in the synthesis of UDP-N-acetylmuramoyl-pentapeptide, the precursor of murein.
  Evidence for the pathway: by sequence model
